Curated chemical-gene interactions, Comparative Toxicogenomics Database
Organism: Danio rerio

Effects on cell and tissue processes:
- the compound inhibits the reaction [1-Methyl-4-phenyl-1,2,3,6-tetrahydropyridine results in increased apoptotic process], in Brain (PMID 36661244)
- the compound inhibits the reaction [1-Methyl-4-phenyl-1,2,3,6-tetrahydropyridine results in decreased larval locomotory behavior] (PMID 36661244)
- the compound inhibits the reaction [1-Methyl-4-phenyl-1,2,3,6-tetrahydropyridine results in decreased neuron projection development], in Dopaminergic Neurons (PMID 36661244)

Compound: G(M1) Ganglioside (MeSH D005677)
